Relations of Homo sapiens NBPF8 in Comparative Toxicogenomics Database, through Pathway Commons

NBPF8 is affected by 17beta-estradiol [PMID 31614463]; Lactic Acid [PMID 30851411]; N(alpha)-methyl-L-tryptophan [PMID 31054353]; aflatoxin B1 [PMID 27153756]; bisphenol A [PMID 31601247]; pesticide [PMID 27406225]; polychlorobiphenyl [PMID 21334430]; sodium arsenite [PMID 28595984]; temozolomide [PMID 31758290]; triclosan [PMID 30510588]; valproic acid [PMID 29154799].